MIBiG BGC0002090: undecylprodigiosin, metacycloprodigiosin

Organism: Streptomyces griseoaurantiacus (NCBI taxon 68213)
Biosynthetic class: PKS, Type I; NRPS, Type I
Locus: JACERG010000004.1, positions 255172-291481
Annotation: completeness complete, quality questionable.

Compounds
undecylprodigiosin: SMILES CCCCCCCCCCCC1=CC=C(N1)C=C2C(=CC(=N2)C3=CC=CN3)OC; bioactivity: antimalarial, cytotoxic; structure evidence: NMR; Mass spectrometry; database ids pubchem:6438379, chembl:CHEMBL83139, chemspider:10481061, npatlas:NPA009372, chemspider:10570899
metacycloprodigiosin: SMILES CCC1CCCCCCCCC2=CC1=C(N2)/C=C\3/C(=CC(=N3)C4=CC=CN4)OC; bioactivity: antimalarial, cytotoxic; structure evidence: NMR; Mass spectrometry; database ids npatlas:NPA012289, pubchem:135475665

Genes, in cluster order
H1X69_07150 (MBA5221201.1; 763 aa, + strand): ADP-ribosylglycohydrolase family protein
H1X69_07155 (MBA5221202.1; 73 aa, - strand): hypothetical protein
H1X69_07160 (MBA5221203.1; 73 aa, - strand): hypothetical protein
mbkD (H1X69_07165, MBA5221204.1; 326 aa, + strand): AfsR/SARP family transcriptional regulator. role: regulation
mbkX (H1X69_07170, MBA5221205.1; 1053 aa, + strand): polyketide synthase. role: scaffold biosynthesis; domain order PKS_KS(Hybrid-KS) - PKS_KS(Hybrid-KS)
mbkW (H1X69_07175, MBA5221206.1; 458 aa, + strand): acyl-CoA dehydrogenase family protein. role: precursor biosynthesis; domains Acyl-CoA_dh_N, Acyl-CoA_dh_M, Acyl-CoA_dh_1
mbkY (H1X69_07180, MBA5221207.1; 116 aa, + strand): RedY protein
mbkZ (H1X69_07185, MBA5221208.1; 208 aa, - strand): response regulator transcription factor. role: regulation
mbkV (H1X69_07190, MBA5221209.1; 462 aa, - strand): RedV protein
mbkU (H1X69_07195, MBA5221210.1; 279 aa, - strand): 4'-phosphopantetheinyl transferase superfamily protein. role: activation / processing
mbkT (H1X69_07200, MBA5221211.1; 296 aa, - strand): hypothetical protein
mbkS (H1X69_07205, MBA5221212.1; 147 aa, - strand): hypothetical protein
mbkR (H1X69_07210, MBA5221213.1; 414 aa, - strand): beta-ketoacyl-[acyl-carrier-protein] synthase family protein. role: scaffold biosynthesis; domain order PKS_KS(Iterative-KS)
mbkQ (H1X69_07215, MBA5221214.1; 82 aa, - strand): acyl carrier protein. role: scaffold biosynthesis; domain order PP-binding
mbkP (H1X69_07220, MBA5221215.1; 342 aa, + strand): ketoacyl-ACP synthase III. role: scaffold biosynthesis; domains fabH
mbkO (H1X69_07225, MBA5221216.1; 86 aa, + strand): acyl carrier protein. predicted role: biosynthetic; domain order PP-binding
mbkN (H1X69_07230, MBA5221217.1; 640 aa, + strand): aminotransferase class I/II-fold pyridoxal phosphate-dependent enzyme. role: scaffold biosynthesis; domain order PP-binding - Aminotran_1_2
mbkM (H1X69_07235, MBA5221218.1; 604 aa, + strand): AMP-binding protein. role: precursor biosynthesis; domain order AMP-binding
mbkL (H1X69_07240, MBA5221219.1; 2689 aa, + strand): aminotransferase class I/II-fold pyridoxal phosphate-dependent enzyme. role: scaffold biosynthesis; domain order CAL_domain - ACP - PKS_KS(Hybrid-KS) - PKS_AT - PKS_PP - Aminotran_1_2 - NAD_binding_4
mbkJ (H1X69_07245, MBA5221220.1; 321 aa, + strand): thioesterase. role: scaffold biosynthesis; domain order Thioesterase
mbkI (H1X69_07250, MBA5221221.1; 390 aa, + strand): methyltransferase domain-containing protein. role: tailoring; domain order oMT
mbkH (H1X69_07255, MBA5221222.1; 938 aa, + strand): phosphoenolpyruvate-utilizing enzyme. role: scaffold biosynthesis; domains PPDK_N
mbKG (H1X69_07260, MBA5221223.1; 647 aa, + strand): acyltransferase family protein. role: tailoring

Assembly line
Modules named Unk have no recorded position, so they may be out of order or listed twice.
Module Unk01 on mbkM (NRPS type1): adenylation selecting proline [Structure-based inference; Homology]
Module Unk02 on mbkL (NRPS type1): adenylation selecting pyrrole-2-carboxylic acid [Structure-based inference; Homology]

References: PMID 33881506